Carotenoid-Enriched Fractions From Spondias mombin Demonstrate HER2 ATP Kinase Domain Inhibition: Computational and In Vivo Animal Model of Breast Carcinoma Studies
Carotenoid-Enriched Fractions From Spondias mombin Demonstrate HER2 ATP Kinase Domain Inhibition: Computational and In Vivo Animal Model of Breast Carcinoma Studies. Damilohun Samuel Metibemu, et al. Front Oncol. 2021;11:687190. PMC8438527, F10

Mechanism of inhibition of the kinase domain by the carotenoid-enriched fractions in HER2 signaling pathway.
